Galactose metabolism in Escherichia coli ATCC 8739
Subsystem of iEC1349_Crooks, a genome-scale metabolic model of Escherichia coli ATCC 8739. It holds 1 reaction and 1 gene.
The model file names no subsystems; reactions are grouped by the subsystem or pathway that their identifiers have in BiGG, VMH, KEGG or MetaCyc, so a group may be only a fragment of its pathway.

1. Galactose-6-phosphate isomerase (GAL6PI)
   D-Tagatose 6-phosphate -> D-Galactose 6-phosphate  (cytosol)
   Genes: ECOLC_RS21170
   MetaNetX MNXR99928